# ESYT3
Organism: Homo sapiens
Identifier: A0FGR9
Protein name: Extended synaptotagmin-3

Regulation collected from pathway and interaction resources:
AR (Androgen receptor) regulates transcription of ESYT3 [HTRIdb; PMID 20610535]
Binding partners, no direction known: ESYT1 [HINT, IntAct; PMID 23791178, 27065097]; ESYT2 [HINT, IntAct; PMID 23791178, 27065097]

Intercellular roles and location: cell surface, intracellular, plasma membrane, transmembrane, transmembrane predicted